Data on one enzyme class from the literature (BRENDA)
Reaction: dTDP-3-amino-3,4,6-trideoxy-alpha-D-glucose + 2-oxoglutarate = dTDP-3-dehydro-4,6-deoxy-alpha-D-glucose + L-glutamate

Natural substrates and products:
- dTDP-3-dehydro-4,6-dideoxy-alpha-D-glucopyranose + L-glutamate -> dTDP-3-amino-4,6-dideoxy-alpha-D-glucopyranose + 2-oxoglutarate (the enzyme is involved in biosynthesis of desosamine); Streptomyces venezuelae [Burgie 2007]

Substrates and products:
- dTDP-3-dehydro-4,6-dideoxy-alpha-D-glucopyranose + L-glutamate -> dTDP-3-amino-4,6-dideoxy-alpha-D-glucopyranose + 2-oxoglutarate; Streptomyces venezuelae [Burgie 2007]

Cofactors:
- pyridoxal 5'-phosphate (a pyridoxal-phosphate protein. The pyridoxal 5'-phosphate cofactor is held in place by residues contributed from both subunits (Asp164 and Gln167 from subunit I and Tyr221 and Asn235 from subunit II)); Streptomyces venezuelae [Burgie 2007]

Subunits:
- dimer (DesV is a homodimer with each subunit containing 12 alpha-helical regions and 12 beta-strands that together form three layers of sheet); Streptomyces venezuelae [Burgie 2007]

Crystal structure:
- hanging drop method of vapor diffusion, three-dimensional structures of both the internal aldimine and the ketimine intermediate with glutamate are determined to 2.05 A resolution; Streptomyces venezuelae [Burgie 2007]

Cloning:
- expression in Escherichia coli; Streptomyces venezuelae [Burgie 2007]

Enzyme: EC 2.6.1.106: dTDP-3-amino-3,4,6-trideoxy-alpha-D-glucose transaminase.
Class: Transferases > Transferring nitrogenous groups > Transaminases
Synonyms: dTDP-3-dehydro-4,6-dideoxy-alpha-D-glucopyranose transaminase, DesV
BRENDA pathways: dTDPLrhamnose biosynthesis; macrolide antibiotic biosynthesis
KEGG pathways: Biosynthesis of secondary metabolites; Polyketide sugar unit biosynthesis
MetaCyc pathways: dTDP-D-desosamine biosynthesis
Protein:
- desV (Q9ZGH4); Streptomyces venezuelae [Burgie 2007]
Names used:
- DesV; Streptomyces venezuelae [Burgie 2007]

References:
[Burgie 2007] Burgie, E.S.; Thoden, J.B.; Holden, H.M. Molecular architecture of DesV from Streptomyces venezuelae: a PLP-dependent transaminase involved in the biosynthesis of the unusual sugar desosamine (2007), Protein Sci., 16, 887-896.